Caption: Simplified kynurenine pathway and examples of perspective currently investigated substances.(A) Simplified kynurenine pathway. (B–E) Chemical structures of perspective compounds: (B) and (C) kynurenic acid amides showing effects on the longevity of bdelloid rotifers, (D) and (E) a chemical structure example of kynurenine aminotransferase II inhibitors.
Paper: Potential of kynurenine metabolites in drug development against neurodegenerative diseases. Lenka Kubicova, et al. Neural Regen Res. 2021 Feb;16(2):308-309. PMC7896208, F1
Pathway figure: Simplified kynurenine pathway and examples of perspective currently investigated substances.(A) Simplified kynurenine pathway
